Candidate Homo sapiens genes, from OCR of the figure and alias matching: IMPACT, IGF1, STAT3, IGF1R, MTOR, BCL2, BAD

Caption: Schematic overview of the IGF-1 signaling pathway.
Paper: Angiopoietin-Like Protein 4 and Insulin-Like Growth Factor-1 Expression in Invasive Breast Carcinoma in Young Women. Zaleha Kamaludin, et al. Pathophysiology. 2022 Mar;29(1):9-23. PMC8955684, F2
Pathway figure: Angiopoietin-Like Protein 4 and Insulin-Like Growth Factor-1 Expression in Invasive Breast Carcinoma in Young Women
